Curated chemical-gene interactions, Comparative Toxicogenomics Database
Organism: Homo sapiens

Interactions in context:
- the compound inhibits the reaction [CYP2E1 protein results in increased metabolism of chlorobenzene] (PMID 9817075)

Compound: dihydroxyethyldithiocarbamate (MeSH C039353)
